Text mining of the figure suggests these Homo sapiens genes: RAP1A, STAT3, CCND1

Caption: Relationship of the cAMP/Rap1A signaling pathway to myocardial fibrosis in heart failure
Paper: Optimized New Shengmai Powder modulation of cAMP/Rap1A signaling pathway attenuates myocardial fibrosis in heart failure. Zeyu Zhang, et al. Chin Med. 2024;19(NA). PMC10894496, F8
Pathway figure: Optimized New Shengmai Powder modulation of cAMP/Rap1A signaling pathway attenuates myocardial fibrosis in heart failure
